MNXR118131: beta-amyrin 28-monooxygenase

Reaction: alpha-amyrin + 3 a reduced flavin + 3 O2 = 3 an oxidized flavin + ursolic acid + 4 H2O
Not balanced or not checked.
Compounds:
- alpha-amyrin (MNXM4443; chebi:10213), C30H50O, charge 0, SMILES C[C@H]1[C@H](C)CC[C@]2(C)CC[C@]3(C)C(=CC[C@@H]4[C@@]5(C)CC[C@H](O)C(C)(C)[C@@H]5CC[C@]43C)[C@H]12
- a reduced flavin (MNXM728238; chebi:62787), C12H11N4O2*, charge 0, SMILES [*]N1C2=CC(C)=C(C)C=C2NC2=C1NC(=O)NC2=O
- O2 (MNXM735438; chebi:15379), O2, charge 0, SMILES O=O
- an oxidized flavin (MNXM729100; chebi:60531), C12H8N4O2*, charge -1, SMILES [*]N1C2=CC(C)=C(C)C=C2N=C2C(=O)[N-]C(=O)N=C21
- ursolic acid (MNXM88617; chebi:9908), C30H48O3, charge 0, SMILES C[C@H]1[C@H](C)CC[C@]2(C(=O)O)CC[C@]3(C)C(=CC[C@@H]4[C@@]5(C)CC[C@H](O)C(C)(C)[C@@H]5CC[C@]43C)[C@H]12
- H2O (WATER; mnx:WATER), H2O, charge 0, SMILES [H]O[H]
EC numbers: 1.14.14.126 (beta-amyrin 28-monooxygenase)

The same reaction in each source database:
- MetaCyc RXN-13508: alpha-amyrin + 3 a reduced [NADPH-hemoprotein reductase] + 3 dioxygen => ursolate + 3 an oxidized [NADPH-hemoprotein reductase] + 4 H2O + H+
